Drug: Asalhydromorphone (USAN)
KEGG drug D11291

Properties:
* Formula: C35H31NO9
* Exact mass: 609.1999
* Mol weight: 609.62

Efficacy:
* Analgesic, Opioid receptor agonist

Targets:
* OPRM1

Pathways of the targets:
* Neuroactive ligand-receptor interaction (hsa04080)

Classification:
* Target-based classification of drugs > G Protein-coupled receptors > Rhodopsin family > Opioid > OPRM1

Comment:
* Treatment of moderate to severe pain
* Chemical structure group: DG02967

Cross-references:
* CAS: 1431529-94-0
* PubChem: 384585269
